Solanezumab (USAN/INN)
KEGG drug D10058
Also called: Solanezumab (genetical recombination) (JAN)

## Properties
* Formula: C6396H9922N1712O1996S42
* Exact mass: 143993.5792
* Mol weight: 144082.30
* Type: Peptide Monoclonal antibody
* Sequence: (Heavy chain) EVQLVESGGG LVQPGGSLRL SCAASGFTFS RYSMSWVRQA PGKGLELVAQ INSVGNSTYY PDTVKGRFTI SRDNAKNTLY LQMNSLRAED TAVYYCASGD YWGQGTLVTV SSASTKGPSV FPLAPSSKST SGGTAALGCL VKDYFPEPVT VSWNSGALTS GVHTFPAVLQ SSGLYSLSSV VTVPSSSLGT QTYICNVNHK PSNTKVDKKV EPKSCDKTHT CPPCPAPELL GGPSVFLFPP KPKDTLMISR TPEVTCVVVD VSHEDPEVKF NWYVDGVEVH NAKTKPREEQ YNSTYRVVSV LTVLHQDWLN GKEYKCKVSN KALPAPIEKT ISKAKGQPRE PQVYTLPPSR DELTKNQVSL TCLVKGFYPS DIAVEWESNG QPENNYKTTP PVLDSDGSFF LYSKLTVDKS RWQQGNVFSC SVMHEALHNH YTQKSLSLSP G (Light chain) DVVMTQSPLS LPVTLGQPAS ISCRSSQSLI YSDGNAYLHW FLQKPGQSPR LLIYKVSNRF SGVPDRFSGS GSGTDFTLKI SRVEAEDVGV YYCSQSTHVP WTFGQGTKVE IKRTVAAPSV FIFPPSDEQL KSGTASVVCL LNNFYPREAK VQWKVDNALQ SGNSQESVTE QDSKDSTYSL SSTLTLSKAD YEKHKVYACE VTHQGLSSPV TKSFNRGEC (Disulfide bridge: H22-H96, H139-H195, H215-L219, H221-H'221, H224-H'224, H256-H316, H362-H420, H'22-H'96, H'139-H'195, H'215-L'219, H'256-H'316, H'362-H'420, L23-L93, L139-L199, L'23-L'93, L'139-L'199)

## Efficacy
* Dementia therapeutic agent

## Targets
* Amyloid beta

## Comment
* Alzheimer's disease

## Cross-references
* CAS: 955085-14-0
* PubChem: 135626778
